Reaction: ATP + L-Glutamate + Dihydropteroate <-> ADP + Phosphate + Dihydrofolate (SABIO-RK)

Escherichia coli: dihydrofolate synthase (EC 6.3.2.12), folC (P08192). Source: Folylpoly-gamma-glutamate synthetase-dihydrofolate synthetase. Cloning and high expression of the Escherichia coli folC gene and purification and properties of the gene product (PMID 2985605).
  Dihydropteroate + ATP + L-Glutamate => Dihydrofolate + ADP + Phosphate; recombinant; 37 °C; concentration(unknown compound) 4.1e-05 mg/ml, concentration(ATP) 0.005 M, concentration(L-Glutamate) 0.002 M, Km(Dihydropteroate) 6e-07 ± 1e-07 M
  Dihydropteroate + L-Glutamate + ATP => Dihydrofolate + ADP + Phosphate; recombinant; 37 °C; concentration(unknown compound) 1.6e-06 to 2.8e-06 mg/ml, concentration(Dihydropteroate) 2.5e-05 M, Km(ATP) 6.9e-06 ± 9e-07 M, concentration(L-Glutamate) 0.01 M
  ATP + Dihydropteroate + L-Glutamate => Phosphate + Dihydrofolate + ADP; recombinant; 37 °C; concentration(ATP) 0.005 M, concentration(Dihydropteroate) 2.5e-05 M, Km(L-Glutamate) 0.0039 ± 0.0003 M, concentration(unknown compound) 1.6e-06 to 2.8e-06 mg/ml
  Dihydropteroate + ATP + L-Glutamate => Phosphate + Dihydrofolate + ADP; recombinant; 30 °C; concentration(ATP) 0.005 M, concentration(L-Glutamate) 0.002 M, concentration(unknown compound) 4.1e-05 mg/ml, kcat 0.4167 s^-1, concentration(Dihydropteroate) 2.5e-05 M